STRBP (Homo sapiens): relations recorded in Comparative Toxicogenomics Database
This database curates links between chemicals and genes. Its gene-to-gene pairs are inferred by rule, often only because both genes are linked to the same chemical, so the cited papers may not show a direct effect.

STRBP has its expression controlled by NOG [PMID 27188386].
STRBP has its state changed by OGA.
STRBP is affected by 17beta-estradiol [PMID 20660070]; 2,3,7,8-tetrachlorodibenzodioxine [PMID 20106945, 21632981, 22903824]; Arsenic Trioxide [PMID 20458559]; CGP 52608 [PMID 28238834]; N(alpha)-methyl-L-tryptophan [PMID 31054353]; aristolochic acid A [PMID 33212167]; atrazine [PMID 22378314, 31315571]; benzene [PMID 19162166]; benzo[e]pyrene [PMID 30157460]; bisphenol A [PMID 37567409]; cadmium dichloride [PMID 26472689]; caffeine [PMID 11793227]; cidofovir anhydrous [PMID 25596134]; cobalt dichloride [PMID 19320972]; cyclosporin A [PMID 25596134]; deoxynivalenol [PMID 31863870]; diazinon [PMID 22964155]; dicrotophos [PMID 28302478]; dioxygen [PMID 25596134]; dorsomorphin [PMID 27188386]; doxorubicin [PMID 29803840]; enzyme inhibitor [PMID 23301498]; fenofibrate [PMID 25596134]; ibuprofen [PMID 25596134]; ivermectin [PMID 32959892].
STRBP is affected by methapyrilene [PMID 30157460]; methylmercury chloride [PMID 28001369]; paracetamol [PMID 11793227]; phenylmercury acetate [PMID 26272509, 27188386]; progesterone [PMID 20660070]; quercetin [PMID 21632981]; ribonucleotide; thioacetamide [PMID 11793227, 34492290]; valproic acid [PMID 15901671, 29154799].
STRBP is in a complex with RORA.